Reaction: adjacent 2'-deoxycytidine-thymidine in DNA (MNXM1100707) = hnu (MNXM517) + CPD-20743 (MNXM743827)
Not balanced or not checked.

The same reaction in each source database:
- MetaCyc: CPD-20743 + hν => adjacent 2'-deoxycytidine-thymidine in DNA

Names: deoxyribodipyrimidine photo-lyase
EC numbers: 4.1.99.3 (deoxyribodipyrimidine photo-lyase)
Source identifiers: MetaCyc RXN-19246
MetaNetX MNXR164245
